Curated chemical-gene interactions, Comparative Toxicogenomics Database
Organism: Homo sapiens

The compound results in decreased expression of:
- BCL2, CCNB1 (PMID 17352252)

The compound results in increased expression of mRNA:
- CDKN1A (PMID 17352252)

Compound: (2E)-N,N-dibutyl-3-(4-hydroxy-3-methoxyphenyl)acrylamide (MeSH C518368)
